MNXR113429: [(1R)-2,2,3-trimethyl-5-oxocyclopent-3-enyl]acetyl-CoA,NADPH:oxygen oxidoreductase (1,5-lactonizing)

Reaction: [(2R)-3,3,4-trimethyl-6-oxo-3,6-dihydro-1H-pyran-2-yl]acetyl-CoA + NADP(+) + H2O = H(+) + [(1R)-2,2,3-trimethyl-5-oxocyclopent-3-enyl]acetyl-CoA + O2 + NADPH
Mass and charge balanced.
Compounds:
- [(2R)-3,3,4-trimethyl-6-oxo-3,6-dihydro-1H-pyran-2-yl]acetyl-CoA (MNXM10312; chebi:64785), C31H44N7O19P3S, charge -4, SMILES CC1=CC(=O)O[C@H](CC(=O)SCCNC(=O)CCNC(=O)[C@H](O)C(C)(C)COP(=O)([O-])OP(=O)([O-])OC[C@H]2O[C@@H](N3C=NC4=C3N=CN=C4N)[C@H](O)[C@@H]2OP(=O)([O-])[O-])C1(C)C
- NADP(+) (MNXM5; chebi:58349), C21H25N7O17P3, charge -3, SMILES NC(=O)C1=CC=C[N+]([C@@H]2O[C@H](COP(=O)([O-])OP(=O)([O-])OC[C@H]3O[C@@H](N4C=NC5=C4N=CN=C5N)[C@H](OP(=O)([O-])[O-])[C@@H]3O)[C@@H](O)[C@H]2O)=C1
- H2O (WATER; mnx:WATER), H2O, charge 0, SMILES [H]O[H]
- H(+) (MNXM1; mnx:PROTON), H, charge 1, SMILES [H+]
- [(1R)-2,2,3-trimethyl-5-oxocyclopent-3-enyl]acetyl-CoA (MNXM731573; chebi:64784), C31H44N7O18P3S, charge -4, SMILES CC1=CC(=O)[C@H](CC(=O)SCCNC(=O)CCNC(=O)[C@H](O)C(C)(C)COP(=O)([O-])OP(=O)([O-])OC[C@H]2O[C@@H](N3C=NC4=C3N=CN=C4N)[C@H](O)[C@@H]2OP(=O)([O-])[O-])C1(C)C
- O2 (MNXM735438; chebi:15379), O2, charge 0, SMILES O=O
- NADPH (MNXM738702; chebi:57783), C21H26N7O17P3, charge -4, SMILES NC(=O)C1=CN([C@@H]2O[C@H](COP(=O)([O-])OP(=O)([O-])OC[C@H]3O[C@@H](N4C=NC5=C4N=CN=C5N)[C@H](OP(=O)([O-])[O-])[C@@H]3O)[C@@H](O)[C@H]2O)C=CC1
EC numbers: 1.14.13.-; 1.14.13.160 ((2,2,3-trimethyl-5-oxocyclopent-3-enyl)acetyl-CoA 1,5-monooxygenase)

The same reaction in each source database:
- KEGG R10044 ([(1R)-2,2,3-trimethyl-5-oxocyclopent-3-enyl]acetyl-CoA,NADPH:oxygen oxidoreductase (1,5-lactonizing)): [(1R)-2,2,3-Trimethyl-5-oxocyclopent-3-enyl]acetyl-CoA + Oxygen + NADPH + H+ <=> [(2R)-3,3,4-Trimethyl-6-oxo-3,6-dihydro-1H-pyran-2-yl]acetyl-CoA + NADP+ + H2O
- MetaCyc R546-RXN: H+ + [(1R)-2,2,3-trimethyl-5-oxocyclopent-3-enyl]acetyl-CoA + NADPH + dioxygen => [(2R)-3,3,4-trimethyl-6-oxo-3,6-dihydro-1H-pyran-2-yl]acetyl-CoA + NADP+ + H2O
- Rhea 33015: [(1R)-2,2,3-trimethyl-5-oxocyclopent-3-enyl]acetyl-CoA + NADPH + O2 + H(+) = [(2R)-3,3,4-trimethyl-6-oxo-3,6-dihydro-1H-pyran-2-yl]acetyl-CoA + NADP(+) + H2O
- ModelSEED rxn20742 ((2,2,3-trimethyl-5-oxocyclopent-3-enyl)acetyl-CoA 1,5-monooxygenase; R546-RXN.c): NADPH + O2 + H+ + 2-Oxo-delta3-4,5,5-trimethylcyclopentenylacetyl-CoA = H2O + NADP + 5-hydroxy-3,4,4-trimethyl-delta2-pimelyl-CoA-delta-lactone
- ModelSEED rxn39980 ([(1R)-2,2,3-trimethyl-5-oxocyclopent-3-enyl]acetyl-CoA,NADPH:oxygen oxidoreductase (1,5-lactonizing)): NADPH + O2 + H+ + 2-Oxo-delta3-4,5,5-trimethylcyclopentenylacetyl-CoA = H2O + NADP + [(2R)-3,3,4-Trimethyl-6-oxo-3,6-dihydro-1H-pyran-2-yl]acetyl-CoA
